Organism: Homo sapiens

Steps (the source gives no order; links and order are inferred where one step's product is used by another):

Step 1: BMP type I receptor[extracellular space] + BMP type II receptor[extracellular space] → BMP receptor complex[extracellular space]
Reaction: BMP type II receptor + BMP type I receptor => BMP receptor complex {form 6}
Where:
  BMP type II receptor = complex of 2 BMP type II receptor (BMP-type-II-receptor)
  BMP type I receptor = complex of 2 BMP type I receptor (BMP-type-I-receptor) {not phosphorylated residue}
  BMP receptor complex {form 6} = complex of 2 BMP type II receptor (BMP-type-II-receptor), 2 BMP type I receptor (BMP-type-I-receptor) {not phosphorylated residue}
Leads to: step 2

Step 2: BMP receptor complex[extracellular space] + BMP2 dimer[extracellular space] → BMP receptor complex[extracellular space]
Reaction: BMP-2 + BMP receptor complex {form 6} => BMP receptor complex {form 2}
Where:
  BMP-2 = complex of 2 BMP-2 (BMP2)
  BMP receptor complex {form 2} = complex of 2 BMP type II receptor (BMP-type-II-receptor), 2 BMP type I receptor (BMP-type-I-receptor) {not phosphorylated residue}, 2 BMP-2 (BMP2)
Leads to: step 3

Step 3: ATP + BMP receptor complex → ADP + BMP receptor complex
Reaction: ATP [cytosol] + BMP receptor complex {form 2} => ADP [cytosol] + BMP receptor complex {form 1}
Enzyme or catalyst: BMP type II receptor
Where:
  BMP receptor complex {form 1} = complex of 2 BMP type II receptor (BMP-type-II-receptor), 2 BMP type I receptor (BMP-type-I-receptor) {phosphorylated residue}, 2 BMP-2 (BMP2)
Leads to: step 11, step 4

Step 4: R-Smad 1/5/8 + Endofin + BMP receptor complex → BMP receptor complex
Reaction: Endofin (ZFYVE16) [cytosol] + BMP receptor complex {form 1} + R-Smad 1/5/8 {not phosphorylated residue} [cytosol] => BMP receptor complex {form 5}
Where:
  BMP receptor complex {form 5} = complex of 2 BMP type II receptor (BMP-type-II-receptor), Endofin (ZFYVE16), R-Smad 1/5/8 {not phosphorylated residue}, 2 BMP type I receptor (BMP-type-I-receptor) {phosphorylated residue}, 2 BMP-2 (BMP2)
Leads to: step 5

Step 5: ATP + BMP receptor complex → ADP + BMP receptor complex
Reaction: ATP [cytosol] + BMP receptor complex {form 5} => BMP receptor complex {form 3} + ADP [cytosol]
Enzyme or catalyst: Modified BMP type I receptor dimer
Where:
  BMP receptor complex {form 3} = complex of 2 BMP type II receptor (BMP-type-II-receptor), Endofin (ZFYVE16), Modified R-Smad 1/5/8 {phosphorylated residue}, 2 BMP type I receptor (BMP-type-I-receptor) {phosphorylated residue}, 2 BMP-2 (BMP2)
  Modified BMP type I receptor dimer = complex of 2 BMP type I receptor (BMP-type-I-receptor) {phosphorylated residue}
Leads to: step 6

Step 6: BMP receptor complex → Endofin + BMP receptor complex + Modified R-Smad 1/5/8
Reaction: BMP receptor complex {form 3} => Endofin (ZFYVE16) [cytosol] + Modified R-Smad 1/5/8 {phosphorylated residue} [cytosol] + BMP receptor complex {form 1}
Leads to: step 7, step 11, step 12, step 4

Step 7: Modified R-Smad 1/5/8 + Co-Smad → P-R-Smad:Co-Smad
Reaction: Modified R-Smad 1/5/8 {phosphorylated residue} [cytosol] + Co-Smad (SMAD4) [cytosol] => P-R-Smad:Co-Smad
Where:
  P-R-Smad:Co-Smad = complex of Modified R-Smad 1/5/8 {phosphorylated residue}, Co-Smad (SMAD4)
Leads to: step 8, step 9

Step 8: P-R-Smad:Co-Smad[out] → P-R-Smad:Co-Smad[in]
Moves between compartments (not named in the source): P-R-Smad:Co-Smad
Leads to: step 9

Step 9: SKI + P-R-Smad:Co-Smad → Phospho-R-Smad:Co-Smad
Reaction: P-R-Smad:Co-Smad + SKI [cytosol] => Phospho-R-Smad:Co-Smad
Enzyme or catalyst: Ubiquitin-conjugating enzyme
Where:
  Phospho-R-Smad:Co-Smad = complex of Modified R-Smad 1/5/8 {phosphorylated residue}, SKI, Co-Smad (SMAD4)
  Ubiquitin-conjugating enzyme = complex of UBE2D1, UBE2D3

Step 10: I-Smad[in] → I-Smad[out]
Reaction: I-Smad [nuclear lumen] => I-Smad [cytosol]
Leads to: step 11, step 12

Step 11: SMURF + I-Smad + BMP receptor complex → BMP receptor complex
Reaction: I-Smad [cytosol] + BMP receptor complex {form 1} + SMURF [cytosol] => BMP receptor complex {form 4}
Where:
  BMP receptor complex {form 4} = complex of 2 BMP type II receptor (BMP-type-II-receptor), I-Smad, SMURF, 2 BMP-2 (BMP2), 2 BMP type I receptor (BMP-type-I-receptor) {phosphorylated residue}

Step 12: Modified R-Smad 1/5/8 + I-Smad → I-Smad:phospho-R-Smad
Reaction: Modified R-Smad 1/5/8 {phosphorylated residue} [cytosol] + I-Smad [cytosol] => I-Smad:phospho-R-Smad
Where:
  I-Smad:phospho-R-Smad = complex of Modified R-Smad 1/5/8 {phosphorylated residue}, I-Smad

Step 13: BMP2 dimer + BMP ligand trap → Ligand Trap:BMP2
Reaction: BMP-2 + BMP ligand trap (BMP-ligand-trap) [cytosol] => Ligand Trap:BMP2
Where:
  Ligand Trap:BMP2 = complex of 2 BMP-2 (BMP2), BMP ligand trap (BMP-ligand-trap)

Members (12): BMP-ligand-trap, BMP-type-I-receptor, BMP-type-II-receptor, BMP2, I-SMAD, R-SMAD, SKI, SMAD4, SMURF, UBE2D1, UBE2D3, ZFYVE16

Pathway: BMP Signalling Pathway
HumanCyc (Pathway Commons 12) PWY66-11

The TGF-beta/BMP (bone morphogenetic protein) pathway incorporates several signalling pathways that share most, but not all, components of a central signal transduction engine. The general signalling scheme is rather simple: upon binding of a ligand, an activated plasma membrane receptor complex is formed, which passes on the signal towards the nucleus through a phosphorylated receptor-activated SMAD (r-SMAD). In the nucleus, the activated r-SMAD promotes transcription in a complex with a closely-related helper molecule termed the Co-SMAD. However, this simple linear pathway expands into a network when various regulatory components and mechanisms are taken into account. The signalling pathway includes a great variety of different TGF-beta/BMP superfamily ligands and receptors, several types of the r-SMAD, and functionally critical negative feedback loops. The r-SMAD/Co-SMAD can interact with a great number of transcriptional co-activators/co-repressors to regulate positively or negatively effector genes, so that the interpretation of a signal depends on the cell-type and cross talk with other signalling pathways such as Notch, MAPK and Wnt. The pathway plays a number of different biological roles in the control of embryonic and adult cell proliferation and differentiation, and it is implicated in a great number of human diseases. This pathway and the above summary were imported from Reactome.
Evidence (PubMed): 15621726